RABEPK: pathway-derived functional interactions
Reactome functional interaction network. Organism: Homo sapiens.

RABEPK is functionally linked, without direction, to [same complex, shared input] GCC2, RHOBTB3, STX10, STX16, VPS51, VPS52, VPS53, VPS54, VTI1A.
RABEPK is functionally linked, without direction, to [same complex] IGF2R, M6PR, PLIN3, RAB9A, VAMP3.